MNXR167818: reaction in the MetaNetX namespace

Reaction: 1,2,3-tributanoylglycerol (MNXM13156) + H2O (WATER) = dibutanoylglycerol (MNXM147086) + butanoate (MNXM458)
Not balanced or not checked.
Compounds:
- 1,2,3-tributanoylglycerol (MNXM13156; chebi:35020), C15H26O6, charge 0, SMILES CCCC(=O)OCC(COC(=O)CCC)OC(=O)CCC
- H2O (WATER; mnx:WATER), H2O, charge 0, SMILES [H]O[H]
- dibutanoylglycerol (MNXM147086; chebi:76478), C7H12O4*2, charge 0, SMILES [*]OCC(COC(=O)CCC)O[*]
- butanoate (MNXM458; chebi:17968), C4H7O2, charge -1, SMILES CCCC(=O)[O-]

The same reaction in each source database:
- Rhea 40475: 1,2,3-tributanoylglycerol + H2O = dibutanoylglycerol + butanoate + H(+)
